A biosynthetic gene cluster
Organism: Streptomyces coelicolor A3(2) (NCBI taxon 100226)
Biosynthetic class: other
Locus: AL645882.2, positions 2943456-2944875
Annotation: completeness unknown, quality questionable.

Genes, in cluster order
- SCO2700 (CAB92266.1; 288 aa, - strand): tyrosinase (monophenol monooxygenase)
- SCO2701 (CAB92267.1; 189 aa, - strand): tyrosinase co-factor. predicted role: biosynthetic; domains melC

References: PMID 12000953, PMID 8843436

This cluster makes melanin (MIBiG BGC0000910).

Compounds
- melanin: C18H10N2O4, 318.0641 Da; SMILES CC1=C2C3=C(C4=CNC5=C(C(=O)C(=O)C(=C45)C3=CN2)C)C(=O)C1=O; database ids pubchem:6325610